A lipid-related gene of Arabidopsis thaliana (LIPID MAPS Proteome Database).

GO process: phosphatidylinositol dephosphorylation (IEA)
Domains: Endonuclease/exonuclease/phosphatase; Inositol polyphosphate-related phosphatase

This is AT2G37440, DNAse I-like superfamily protein (Arabidopsis thaliana).